# CRL4-DCAF12 E3 ubiquitin ligase complex, CUL4A variant
Organism: Homo sapiens
Complex Portal accession: CPX-2405
Also called: (CRL4)DCAF12 complex
Assembly: Heterotetramer

E3 ubiquitin ligase which catalyzes the transfer of ubiquitin from an E2 enzyme to a substrate bound to a substrate receptor DCAF12. The complex is active in the regulation of autophagy by ubiquitinating and targeting for destruction MAGEA3 (P43357) and MAGEA6 (P43360) activators of RING-type zinc finger-containing E3 ubiquitin-protein ligases that acts as repressors of autophagy. Regulates HIPPO pathway-mediated cellular proliferation and apoptosis by targeting YP1 (P46937) for ubiquitination. Regulates spermatogenesis and T-cell activation by ubiquitinating the MOV10 (Q9HCE1) helicase, thus effecting miRNA gene silencing. Recognizes a specific motif, a degron, which is less then 10 amino acids long and contains a diglutamate (Glu-Glu) and is present in the C-terminus of substrate proteins.

Properties: The cullin protein (CUL4A/B) acts as an assembly factor that provides a scaffold for assembly of a RING box-domain protein (RBX1), the adaptor protein (DDB1) and a substrate receptor known as a DCAFs (DDB1 and Cullin4-Associated Factor) recruited by DDB1 which in turn recognize specific substrate proteins for ubiquitination. DDB1 uses one of its three beta-propeller domains to anchor to the N-terminal region of CUL4 whilst the other two form an interwoven double-propeller U-shaped fold which provide a binding surface for DCAF proteins.

Gene Ontology: regulation of autophagy (GO:0010506); regulation of cell population proliferation (GO:0042127); Cul4A-RING E3 ubiquitin ligase complex (GO:0031464); ubiquitin binding (GO:0043130); ubiquitin protein ligase activity (GO:0061630); regulation of gene silencing by miRNA (GO:0060964)

Components:
1. RBX1 (E3 ubiquitin-protein ligase RBX1, UniProt P62877), 1 copy
2. CUL4A (Cullin-4A, UniProt Q13619), 1 copy
3. DDB1 (DNA damage-binding protein 1, UniProt Q16531), 1 copy
4. DCAF12 (DDB1- and CUL4-associated factor 12, UniProt Q5T6F0), 1 copy

EC: 2.3.2.27
Reactome: R-HSA-976149
PDB structures: 3I7P
Evidence: biological system reconstruction evidence based on inference from background scientific knowledge used in manual assertion (ECO:0005547)
References: PMID 32627813, PMID 31267705, PMID 33869224, PMID 34065512, PMID 16949367